Organism: Homo sapiens
Source: CORUM
Cell line: HeLa cells
Purification: far western blotting
Reference: PMID 14769786

Subunits (3):
- HGS (hepatocyte growth factor-regulated tyrosine kinase substrate): Hepatocyte growth factor-regulated tyrosine kinase substrate
- SNAP25 (synaptosome associated protein 25): Synaptosomal-associated protein 25
- STX12 (syntaxin 12): Syntaxin-12

Complex: SNARE complex (HGS, SNAP25, STX13)
SNARE (N-ethylmaleimide-sensitive factor attachment protein receptor) complexes are responsible for membrane fusion in the secretory pathway. STX12 and STX13 are identical (see GeneID:23673): "STX12 syntaxin 12 (Homo sapiens) also known as STX13; STX14; MGC51957".
Synonyms: HGS-containing complex
Functions: endosome; vesicle fusion; synaptic vesicle exocytosis; SNARE complex; synaptic vesicle transport; membrane fusion
